Organism: Salmonella enteritidis PT4 (strain P125109)

Member: L-fucose mutarotase, gene fucU (SEN2822), UniProt B5QWR2, EC 5.1.3.29
  alpha-L-fucose = beta-L-fucose [RHEA:25580]
  Location: Cytoplasm
  Evidence for the pathway: by sequence model

Pathway: L-fucose metabolism (carbohydrate metabolism) in Salmonella enteritidis PT4 (strain P125109).
